A human disease entry

Genes
  B3GALTL (beta 3-glucosyltransferase)

The disease described above: Peters anomaly
KEGG disease H01075
Category: Congenital malformation

Peters anomaly is a subtype of anterior segment dysgenesis. It is a developmental disorder that presents with central corneal opacity (leukoma), iris and lenticular adhesions to the cornea, and lack of the posterior corneal stroma, and Descemet's membrane. Approximately half of patients develop glaucoma. The majority of cases are sporadic; however, autosomal recessive and dominant patterns of inheritance have been found. Peters-plus syndrome is a rare autosomal recessive genetic disorder including ocular features, systemic malformations, and variable degree of developmental delay. It is caused by mutations in B3GALTL gene.

Parent group
  Anterior segment dysgenesis

Subgroups
  Peters anomaly-cataract syndrome
  Peters plus syndrome

Classification
  Human diseases in ICD-11 classification > 20 Developmental anomalies > Structural developmental anomalies primarily affecting one body system > Structural developmental anomalies of the eye, eyelid or lacrimal apparatus > LA11  Structural developmental anomalies of the anterior segment of eye

Cross-references
  ICD-11: LA11.Y
  MeSH: C537884
  OMIM: 261540

References
  Girgis N and Chen TC. Genetics of the pediatric glaucomas. Int Ophthalmol Clin 51:107-17 (2011) PMID:21633242 [description, gene]
  Mataftsi A et al. Chromosome abnormalities and the genetics of congenital corneal opacification. Mol Vis 17:1624-40 (2011) PMID:21738392 [description]
  Bhandari R et al. Peters anomaly: review of the literature. Cornea 30:939-44 (2011) PMID:21448066 [description, gene]
  Gould DB and John SW. Anterior segment dysgenesis and the developmental glaucomas are complex traits. Hum Mol Genet 11:1185-93 (2002) PMID:12015278 [comment]
  Khan SY et al. FOXE3 contributes to Peters anomaly through transcriptional regulation of an autophagy-associated protein termed DNAJB1. Nat Commun 7:10953 (2016) doi:10.1038/ncomms10953
  Dassie-Ajdid J et al. Novel B3GALTL mutation in Peters-plus Syndrome. Clin Genet 76:490-2 (2009) doi:10.1111/j.1399-0004.2009.01253.x
